Reaction: diphosphate + deoxyamidinoproclavaminate + H(+) + AMP = N(2)-(2-carboxyethyl)-L-arginine + ATP
Mass and charge balanced.

The same reaction in each source database:
- KEGG: L-N2-(2-Carboxyethyl)arginine + ATP <=> Deoxyguanidinoproclavaminic acid + AMP + Diphosphate
- MetaCyc: L-N2-(2-carboxyethyl)arginine + ATP => deoxyamidinoproclavaminate + AMP + diphosphate
- Rhea: N(2)-(2-carboxyethyl)-L-arginine + ATP = deoxyamidinoproclavaminate + AMP + diphosphate + H(+)
- ModelSEED: ATP + L-N2-(2-Carboxyethyl)arginine = PPi + AMP + 2 H+ + Deoxyamidinoproclavaminate

Names: L-N2-(2-carboxyethyl)arginine cyclo-ligase (AMP-forming); (carboxyethyl)arginine beta-lactam-synthase; L-2-N-(2-carboxyethyl)arginine cyclo-ligase (AMP-forming); R05467
EC numbers: 6.3.3.4 ((carboxyethyl)arginine beta-lactam-synthase)
Source identifiers: KEGG R05467, MetaCyc 6.3.3.4-RXN, Rhea 23620, ModelSEED rxn03764
MetaNetX MNXR109609
